# Levobunolol (INN)
KEGG drug D08115

## Properties
- Formula: C17H25NO3
- Exact mass: 291.1834
- Mol weight: 291.38

## Efficacy
- Antiglaucoma, alpha1/beta-Adrenergic receptor antagonist

## Targets
- ADRB
- ADRA1

## Pathways of the targets
- Calcium signaling pathway (hsa04020)
- Neuroactive ligand-receptor interaction (hsa04080)

## Class
- Cardiovascular agent
- DG01466  Adrenergic receptor antagonist
- DG01464  beta-Adrenergic receptor antagonist (Beta blocker)
- Ophthalmic agent
- DG03201  Intraocular pressure lowering agent

## Classification
- Anatomical Therapeutic Chemical (ATC) classification > S SENSORY ORGANS > S01 OPHTHALMOLOGICALS > S01E ANTIGLAUCOMA PREPARATIONS AND MIOTICS > S01ED Beta blocking agents > S01ED03 Levobunolol
- Drug groups > Cardiovascular agent > DG01466  Adrenergic receptor antagonist > DG01464  beta-Adrenergic receptor antagonist (Beta blocker) > DG01136  Levobunolol
- Drug groups > Ophthalmic agent > DG03201  Intraocular pressure lowering agent > DG01136  Levobunolol
- Target-based classification of drugs > G Protein-coupled receptors > Rhodopsin family > Adrenaline > ADRA1
- Target-based classification of drugs > G Protein-coupled receptors > Rhodopsin family > Adrenaline > ADRB

## Comment
- Propranolol derivative
- Same as: C07914
- ATC code: S01ED03
- Chemical structure group: DG01136
- Product (DG01136): D01025<JP/US>

## Cross-references
- CAS: 47141-42-4
- PubChem: 96024805
- ChEBI: 6438
- LigandBox: D08115
- J-GLOBAL: J237.992I
